Text mining of the figure suggests these Homo sapiens genes: CASP9, CASP3, BAX, FAS, CCND1

Caption: Mechanism of FOXO3a regulating apoptosis and cell cycle in breast cancer. FOXO3a can activate the endogenous mitochondrial signaling pathway in breast cancer cells, causing changes in mitochondrial membrane permeability, loss of transmembrane potential and release of cytochrome c. Immediately afterwards, cytochrome c forms a complex with Apaf-1 and Pro-cas-9, which ultimately promotes apoptosis. Also induces the extrinsic apoptotic pathway. FOXO3a can also promote the expression of FasL mRNA to induce cell extrinsic apoptosis. FOXO3a can promote the expression of p21Cip1 and p27kip1 and inhibit the expression of cyclinD1 and CyclinB to induce breast cancer cell cycle arrest
Paper: Role and regulation of FOXO3a: new insights into breast cancer therapy. Wenqiu Mei, et al. Front Pharmacol. 2024;15(NA). PMC10949727, F2
Pathway figure: FOXO3a regulating apoptosis and cell cycle in breast cancer
